Reaction: S-adenosyl-L-homocysteine + DNA 5-methylcytosine = S-adenosyl-L-methionine + DNA cytosine
Not balanced or not checked.

The same reaction in each source database:
- BiGG: H+ + S-Adenosyl-L-homocysteine + DNA 5-methylcytosine = S-Adenosyl-L-methionine + DNA cytosine

Names: DNA (cytosine-5-)-methyltransferase
EC numbers: 2.1.1.37 (DNA (cytosine-5-)-methyltransferase)
Source identifiers: BiGG DMT
MetaNetX MNXR153381
